MNXR154360: Acyl-CoA oxidase (20:5(5Z,8Z,11Z,14Z,17Z))

Reaction: (2E,5Z,8Z,11Z,14Z,17Z)-eicosahexaenoyl-CoA (MNXM1092944) + FADH2 (MNXM1105762) = (5Z,8Z,11Z,14Z,17Z)-eicosapentaenoyl-CoA (MNXM1105681) + FAD (MNXM1364149)
Not balanced or not checked.

The same reaction in each source database:
- BiGG ACOAOX205_5Z8Z11Z14Z17Z_x (Acyl-CoA oxidase (20:5(5Z,8Z,11Z,14Z,17Z))): Flavin adenine dinucleotide reduced + (2E,5Z,8Z,11Z,14Z,17Z)-eicosahexaenoyl-CoA = Flavin adenine dinucleotide oxidized + Timnodonyl coenzyme A
